Automatic matches of the figure's words to Homo sapiens gene names (unchecked): MTOR, HRAS, JAK2

Caption: Schematic representation of a model for the signaling pathway involved in ET-1, TGF-β and IL-6/Ras-induced ERK1/2 activation, thus increasing fibrosis produce in systemic sclerosis fibroblasts. Salirasib is a synthetic small molecule that is able to inhibit all Ras forms
Paper: The role of endothelin and RAS/ERK signaling in immunopathogenesis-related fibrosis in patients with systemic sclerosis: an updated review with therapeutic implications. Mohsen Rokni, et al. Arthritis Res Ther. 2022;24:108. PMC9102675, F2
Pathway figure: Endothelin and RAS/ERK signaling in immunopathogenesis-related fibrosis in patients with systemic sclerosis: an updated review with therapeutic implications
